Reaction: PMF [side 1] + Valyl-Lysyl-Tyrosine [side 1] = PMF [side 2] + Valyl-Lysyl-Tyrosine [side 2]
Mass and charge balanced. Transport between compartments.

The same reaction in each source database:
- BiGG: H+ [cytosol] + Valyl-Lysyl-Tyrosine [cytosol] = H+ [extracellular] + Valyl-Lysyl-Tyrosine [extracellular]

Names: Transport of ValLystyr, Extracellular

Source identifiers: BiGG VALLYSTYRt
MetaNetX MNXR163248
